2-Oxocarboxylic acid metabolism (SABIO-RK pathway)

1. 2 H+ + L-Tryptophan + 2 NADPH + 2 O2 <-> 3 H2O + 2 NADP+ + CO2 + Indole-3-acetaldoxime
   Acting on paired donors with incorporation of molecular oxygen (EC 1.14): Sinapis alba CYP79B1 (O81345)
   tryptophan N-monooxygenase (EC 1.14.14.156): Arabidopsis thaliana
2. L-Isoleucine + 2-Oxoglutarate <-> L-Glutamate + 3-Methyl-2-oxopentanoate
   branched-chain-amino-acid transaminase (EC 2.6.1.42): Arabidopsis thaliana BCAT3 (Q9M401); Methanococcus aeolicus ilvE (A6UWA0)
   cofactors: Pyridoxal phosphate
3. L-Isoleucine + 2-Oxoglutarate <-> L-Glutamate + (S)-3-Methyl-2-oxopentanoate
   branched-chain-amino-acid transaminase (EC 2.6.1.42): Bacillus anthracis ilvE1 (Q81JD6); Bacillus cereus ilvE (Q84CY6); Bacillus subtilis ilvE (O31461), ilvK (P39576); Rattus norvegicus Bcat1 (P54690)
   activators (+): 1,4-Dithiothreitol
   cofactors: Pyridoxal phosphate
4. L-Glutamate + N2-Acetyl-L-ornithine <-> L-Ornithine + N-Acetyl-L-glutamate
   glutamate N-acetyltransferase (EC 2.3.1.35): Citrullus lanatus Q3C251; Geobacillus stearothermophilus argJ (Q07908); Methanocaldococcus jannaschii argJ (Q57645); Saccharomyces cerevisiae ARG7 (Q04728); Streptomyces clavuligerus argJ1 (Q9LCS7); Thermotoga neapolitana argJ (Q9Z4S1)
5. H2O + N2-Acetyl-L-ornithine <-> Acetate + L-Ornithine
   acyl-lysine deacylase (EC 3.5.1.17): Thermus thermophilus lysK (Q8VUS5)
   acetylornithine deacetylase (EC 3.5.1.16): Escherichia coli argE (P23908)
   activators (+): Co2+
   inhibitors (-): Cd2+; F-
   cofactors: Co2+; Zn2+
6. 2-Oxoglutarate + N2-Acetyl-L-ornithine <-> L-Glutamate + N-Acetyl-L-glutamate 5-semialdehyde
   acetylornithine transaminase (EC 2.6.1.11): Saccharomyces cerevisiae ARG8 (P18544); Salmonella typhimurium argD (P40732)
   cofactors: Pyridoxal phosphate
7. 3-Isopropylmalate <-> H2O + 2-Isopropylmaleate
   3-isopropylmalate dehydratase (EC 4.2.1.33): Methanocaldococcus jannaschii leuC (P81291), leuD (Q58673)
8. NAD+ + 3-Isopropylmalate <-> NADH + H+ + 3-Carboxy-4-methyl-2-oxopentanoate
9. NAD+ + 3-Isopropylmalate <-> NADH + H+ + CO2 + 4-Methyl-2-oxopentanoate
   3-isopropylmalate dehydrogenase (EC 1.1.1.85): Escherichia coli leuB (P30125); Methanocaldococcus jannaschii leuB (Q58130); Thermus thermophilus leuB (Q5SIY4)
   activators (+): K+
   cofactors: Mn2+
10. (R)-2,3-Dihydroxy-3-methylbutanoate <-> H2O + alpha-Ketovaline
11. NADP+ + (R)-2,3-Dihydroxy-3-methylbutanoate <-> H+ + NADPH + 3-Hydroxy-3-methyl-2-oxobutanoate
   ketol-acid reductoisomerase (EC 1.1.1.86): Escherichia coli ilvC (P05793)
   cofactors: Mg2+; Mn2+
12. CO2 + 2-Acetolactate <-> 2 Pyruvate
   acetolactate synthase (EC 2.2.1.6): Arabidopsis thaliana ALS (P17597); Escherichia coli ilvM (P0ADG1), gcl (P0AEP7), ilvG (P0DP90); Lactococcus lactis subsp. lactis; Nicotiana tabacum ALS SURB (P09114), ALS SURA (P09342)
   inhibitors (-): L-Isoleucine; L-Leucine; L-Valine
   cofactors: FAD; Mg2+; Thiamine diphosphate
13. Pyruvate + 2-Oxobutyrate <-> CO2 + (S)-2-Aceto-2-hydroxybutanoate
   acetolactate synthase (EC 2.2.1.6): Escherichia coli ilvM (P0ADG1), ilvG (P0DP90)
14. L-Glutamate + L-Aspartate 4-semialdehyde <-> 2-Oxoglutarate + L-2,4-Diaminobutanoate
   diaminobutyrate---2-oxoglutarate transaminase (EC 2.6.1.76): Pseudomonas aeruginosa pvdH (Q9I168)
15. Phosphate + NADP+ + L-Aspartate 4-semialdehyde <-> H+ + NADPH + 4-Phospho-L-aspartate
   aspartate-semialdehyde dehydrogenase (EC 1.2.1.11): Arabidopsis thaliana; Bacillus subtilis; Escherichia coli asd (P0A9Q9); Haemophilus influenzae asd (P44801); Methanocaldococcus jannaschii; Mycobacterium tuberculosis asd (P9WNX5); Pseudomonas aeruginosa asd (Q51344); Vibrio cholerae asd2 (P23247), asd1 (Q9KQG2)
16. (R)-2,3-Dihydroxy-3-methylpentanoate <-> H2O + (S)-3-Methyl-2-oxopentanoate
17. NADP+ + (R)-2,3-Dihydroxy-3-methylpentanoate <-> H+ + NADPH + (R)-3-Hydroxy-3-methyl-2-oxopentanoate
18. Coenzyme A + Citrate <-> H2O + Acetyl-CoA + Oxaloacetate
   homocitrate synthase (EC 2.3.3.14): Azotobacter vinelandii nifV (P05342); Saccharomyces cerevisiae LYS20 (P48570), LYS21 (Q12122)
   citrate (Si)-synthase (EC 2.3.3.1): Bos taurus CS (Q29RK1); Escherichia coli gltA (P0ABH7); Gallus gallus CS (P23007); Rattus norvegicus Cs (Q8VHF5); Saccharomyces cerevisiae CIT1 (P00890), CIT3 (P43635); Sus scrofa CS (P00889); Talaromyces trachyspermus; Teladorsagia circumcincta; Thermus thermophilus lys20 (O87198)
   citrate synthase (unknown stereospecificity) (EC 2.3.3.16): Acinetobacter calcoaceticus (subsp. anitratus) gltA (P20902); Arthrobacter sp. gltA (O34002); Azotobacter vinelandii; Bacillus subtilis citZ (P39120); Escherichia coli gltA (P0ABH7); Halobacterium volcanii citZ (D4GS06); Helicobacter pylori; Mycobacterium bovis; Mycobacterium smegmatis; Mycobacterium tuberculosis; Thermosulfidibacter takaii gltA (A0A0S3QTD0)
   citrate (Re)-synthase (EC 2.3.3.3): Clostridium kluyveri CKL_0973 (A5N6T4); Dehalococcoides mccartyi cbdbA1708 (P0DO96)
   activators (+): AMP; K+; KCl
   inhibitors (-): 2-Oxoglutarate; ADP; AMP; ATP; NADH; Propanoyl-CoA; Succinyl-CoA; p-Chloromercuribenzoate
   cofactors: Mn2+
19. Citrate <-> H2O + cis-Aconitate
   aconitate hydratase (EC 4.2.1.3): Bacillus cereus; Bos taurus; Escherichia coli acnA (P25516), acnB (P36683); Helicobacter pylori; Rattus norvegicus Aco1 (Q63270), Aco2 (Q9ER34); Sulfolobus acidocaldarius aceA (Q4J6V4), acnA (Q4J9H0); Trypanosoma brucei brucei ACO (Q9NJQ8)
   inhibitors (-): Fluorocitrate; Tricarballylate; trans-Aconitate
   cofactors: [4Fe-4S] cluster
20. Citrate <-> Isocitrate
   aconitate hydratase (EC 4.2.1.3): Rattus norvegicus; Sulfolobus acidocaldarius aceA (Q4J6V4), acnA (Q4J9H0); Teladorsagia circumcincta
21. Coenzyme A + Homocitrate <-> H2O + Acetyl-CoA + 2-Oxoglutarate
   homocitrate synthase (EC 2.3.3.14): Azotobacter vinelandii nifV (P05342); Saccharomyces cerevisiae LYS20 (P48570), LYS21 (Q12122); Thermus thermophilus lys20 (O87198)
   inhibitors (-): Citrate; Lysine; desulfo-CoA
22. Homocitrate <-> H2O + But-1-ene-1,2,4-tricarboxylate
   homoaconitate hydratase (EC 4.2.1.36): Methanocaldococcus jannaschii hacA (Q58409), hacB (Q58667)
   inhibitors (-): trans-Aconitate
23. Coenzyme A + 2-Isopropylmalate <-> H2O + Acetyl-CoA + alpha-Ketovaline
   2-isopropylmalate synthase (EC 2.3.3.13): Mycobacterium tuberculosis leuA (P9WQB3)
   activators (+): Ca2+; Co2+; K+; Li+; Mg2+; Mn2+; NH4+; Na+; Rb+
   inhibitors (-): (S)-2-Hydroxyisovalerate; Zn2+; dethio-CoA
24. 2-Isopropylmalate <-> H2O + 2-Isopropylmaleate
   3-isopropylmalate dehydratase (EC 4.2.1.33): Methanocaldococcus jannaschii leuC (P81291), leuD (Q58673)
25. CO2 + (S)-2-Acetolactate <-> 2 Pyruvate
   acetolactate synthase (EC 2.2.1.6): Escherichia coli ilvM (P0ADG1), ilvG (P0DP90)
   inhibitors (-): 2-Oxobutyrate; Benzaldehyde
26. (S)-2-Acetolactate <-> 3-Hydroxy-3-methyl-2-oxobutanoate
27. L-Alanine + 2-Oxoglutarate <-> Pyruvate + L-Glutamate
   tyrosine transaminase (EC 2.6.1.5): Trypanosoma cruzi P33447
   alanine transaminase (EC 2.6.1.2): Arabidopsis thaliana DAP (Q93ZN9), GGAT1 (Q9LR30), GGAT2 (Q9S7E9), ALD1 (Q9ZQI7); Escherichia coli alaA (P0A959), alaC (P77434); Hordeum vulgare P52894; Mustela vison; Panicum miliaceum P34106; Pyrococcus furiosus aat (Q9P9M8); Rattus norvegicus Gpt (P25409); Solanum lycopersicum; Sus scrofa GPT (P13191); Trypanosoma cruzi P33447
   aspartate transaminase (EC 2.6.1.1): Methanococcus aeolicus
   activators (+): Pyridoxal phosphate
   inhibitors (-): Aminooxyacetate
   cofactors: Pyridoxal phosphate
28. L-Aspartate + 2-Oxoglutarate <-> L-Glutamate + Oxaloacetate
   aspartate transaminase (EC 2.6.1.1): Arabidopsis thaliana ASP5 (P46248), ASP1 (P46643), ASP3 (P46644), ASP2 (P46645), PAT (Q9SIE1); Avena sativa; Bacillus brevis; Bacillus sp. P23034; Escherichia coli aspC (P00509); Homo sapiens GOT1 (P17174); Lupinus albus; Megathyrsus maximus; Methanococcus aeolicus; Mustela vison; Panicum miliaceum pcAAT2 (Q42391), Q42425, pmAAT1 (Q43057), pmAAT3 (Q43305); Petunia hybrida PPA-AT (E9L7A5); Pinus pinaster AAT (Q5F4K8); Rattus norvegicus Got2 (P00507), Got1 (P13221); Rattus rattus Got2 (P00507), Got1 (P13221); Rhizobium meliloti aatB (Q06191); Sus scrofa; Thermus thermophilus aspC (Q56232)
   tyrosine transaminase (EC 2.6.1.5): Trypanosoma cruzi P33447
   aromatic-amino-acid transaminase (EC 2.6.1.57): Bacillus brevis
   branched-chain-amino-acid transaminase (EC 2.6.1.42): Bacillus brevis
   4-aminobutyrate transaminase (EC 2.6.1.19): Escherichia coli gabT (P22256), puuE (P50457)
   2-aminoadipate transaminase (EC 2.6.1.39): Thermus thermophilus lysN (Q72LL6)
   activators (+): L-Glutamine; cis-Aconitate; trans-Aconitate
   inhibitors (-): Fumarate; Glutarate; Isocitrate; L-2-Amino-5-methoxy-5-oxopentanoic acid; L-Cysteate; L-Glutamine; Malate; Maleate; Succinate; trans-Aconitate
   cofactors: Pyridoxal phosphate
29. ATP + L-Aspartate <-> ADP + 4-Phospho-L-aspartate
   aspartate kinase (EC 2.7.2.4): Arabidopsis thaliana AK2 (O23653), AKHSDH2 (O81852), AK1 (Q9LYU8), AK3 (Q9S702), AKHSDH1 (Q9SA18); Daucus carota P37142; Escherichia coli thrA (P00561), lysC (P08660); Pseudomonas stutzeri ask (A4VFY3), lysC (A4VJB4); Saccharomyces cerevisiae HOM3 (P10869); Streptococcus mutans; Thermus thermophilus ask (P61489)
   activators (+): Alanine; Cysteine; Isoleucine; Leucine; Serine; Valine
   inhibitors (-): KCl; L-Lysine; L-Threonine; Leucine; Lysine; NaCl; S-Adenosyl-L-methionine; Threonine
30. L-Phenylalanine + 2-Oxoglutarate <-> L-Glutamate + Phenylpyruvate
   histidinol-phosphate transaminase (EC 2.6.1.9): Thermotoga maritima hisC (Q9X0D0); Zymomonas mobilis
   tyrosine transaminase (EC 2.6.1.5): Escherichia coli; Rattus norvegicus Tat (P04694); Trypanosoma cruzi P33447
   branched-chain-amino-acid transaminase (EC 2.6.1.42): Bacillus brevis; Methanococcus aeolicus ilvE (A6UWA0)
   aromatic-amino-acid transaminase (EC 2.6.1.57): Bacillus brevis; Methanococcus aeolicus; Saccharomyces cerevisiae ARO8 (P53090); Thermococcus litoralis OCC_04737 (Q9UWK8), OCC_04335 (Q9UWK9)
   aspartate transaminase (EC 2.6.1.1): Bacillus brevis
   cofactors: Pyridoxal phosphate
31. L-Tyrosine + 2-Oxoglutarate <-> L-Glutamate + 3-(4-Hydroxyphenyl)pyruvate
   histidinol-phosphate transaminase (EC 2.6.1.9): Thermotoga maritima hisC (Q9X0D0); Zymomonas mobilis
   tyrosine transaminase (EC 2.6.1.5): Klebsiella pneumoniae tyrB (O85746); Rattus norvegicus Tat (P04694); Thermococcus litoralis OCC_04737 (Q9UWK8), OCC_04335 (Q9UWK9); Trypanosoma cruzi P33447
   branched-chain-amino-acid transaminase (EC 2.6.1.42): Bacillus brevis; Methanococcus aeolicus ilvE (A6UWA0)
   aromatic-amino-acid transaminase (EC 2.6.1.57): Bacillus brevis; Methanococcus aeolicus; Saccharomyces cerevisiae ARO8 (P53090)
   aspartate transaminase (EC 2.6.1.1): Bacillus brevis; Escherichia coli aspC (P00509)
   cofactors: Pyridoxal phosphate
32. L-Leucine + 2-Oxoglutarate <-> L-Glutamate + 4-Methyl-2-oxopentanoate
   branched-chain-amino-acid transaminase (EC 2.6.1.42): Arabidopsis thaliana BCAT4 (Q9LE06), BCAT3 (Q9M401), BCAT2 (Q9M439); Bacillus anthracis ilvE1 (Q81JD6); Bacillus brevis; Bacillus cereus ilvE (Q84CY6); Bacillus subtilis ilvE (O31461), ilvK (P39576); Homo sapiens BCAT2 (O15382), BCAT1 (P54687); Methanococcus aeolicus ilvE (A6UWA0); Rattus norvegicus Bcat1 (P54690)
   aromatic-amino-acid transaminase (EC 2.6.1.57): Bacillus brevis
   aspartate transaminase (EC 2.6.1.1): Bacillus brevis
   methionine transaminase (EC 2.6.1.88): Arabidopsis thaliana BCAT4 (Q9LE06)
   2-aminoadipate transaminase (EC 2.6.1.39): Thermus thermophilus lysN (Q72LL6)
   activators (+): 1,4-Dithiothreitol
   inhibitors (-): Gabapentin
   cofactors: Pyridoxal phosphate
33. 2,3-Dihydroxy-3-methylbutanoate <-> H2O + alpha-Ketovaline
   dihydroxy-acid dehydratase (EC 4.2.1.9): Spinacia oleracea
34. L-Valine + 2-Oxoglutarate <-> L-Glutamate + alpha-Ketovaline
   branched-chain-amino-acid transaminase (EC 2.6.1.42): Arabidopsis thaliana BCAT3 (Q9M401); Bacillus anthracis ilvE1 (Q81JD6); Bacillus cereus ilvE (Q84CY6); Bacillus subtilis ilvE (O31461), ilvK (P39576); Homo sapiens BCAT2 (O15382); Methanococcus aeolicus ilvE (A6UWA0); Rattus norvegicus Bcat2 (O35854), Bcat1 (P54690)
   activators (+): 1,4-Dithiothreitol
   cofactors: Pyridoxal phosphate
35. NAD+ + Homoisocitrate <-> NADH + H+ + CO2 + 2-Oxoadipate
   homoisocitrate dehydrogenase (EC 1.1.1.87): Thermus thermophilus
   isocitrate dehydrogenase (NADP+) (EC 1.1.1.42): Thermus thermophilus
36. Homoisocitrate <-> H2O + But-1-ene-1,2,4-tricarboxylate
   homoaconitate hydratase (EC 4.2.1.36): Methanocaldococcus jannaschii hacA (Q58409), hacB (Q58667); Thermus thermophilus hacB (Q9ZND9), hacA (Q9ZNE0)
37. NAD+ + Homoisocitrate <-> NADH + H+ + Oxaloglutarate
38. 2-Oxoglutarate + L-2-Aminoadipate <-> L-Glutamate + 2-Oxoadipate
   2-aminoadipate transaminase (EC 2.6.1.39): Homo sapiens; Rattus norvegicus Aadat (Q64602); Thermus thermophilus lysN (Q72LL6)
   cofactors: Pyridoxal phosphate
39. 3'-Phosphoadenylyl sulfate + Desulfoglucotropeolin <-> Adenosine 3',5'-bisphosphate + Glucotropeolin
40. L-Glutamate + Acetyl-CoA <-> Coenzyme A + N-Acetyl-L-glutamate
   carbamoyl-phosphate synthase (ammonia) (EC 6.3.4.16): Mus musculus Cps1 (Q8C196)
   amino-acid N-acetyltransferase (EC 2.3.1.1): Escherichia coli argA (P0A6C5); Geobacillus stearothermophilus argJ (Q07908); Mycobacterium tuberculosis argA (O33289); Rattus norvegicus; Thermotoga neapolitana argJ (Q9Z4S1)
   phosphinothricin acetyltransferase (EC 2.3.1.183): Streptomyces hygroscopicus bar (P16426)
   activators (+): Arginine; L-Arginine
41. ATP + N-Acetyl-L-glutamate <-> ADP + N-Acetyl-L-glutamyl 5-phosphate
   acetylglutamate kinase (EC 2.7.2.8): Arabidopsis thaliana NAGK (Q9SCL7), GLB1 (Q9ZST4); Escherichia coli argB (P0A6C8); Pisum sativum
   activators (+): 2-Oxoglutarate
   inhibitors (-): Arginine
42. Phosphate + NADP+ + N-Acetyl-L-glutamate 5-semialdehyde <-> H+ + NADPH + N-Acetyl-L-glutamyl 5-phosphate
43. CO2 + 4-Methyl-2-oxopentanoate <-> 3-Carboxy-4-methyl-2-oxopentanoate
44. Pyruvate + H2O + Acetyl-CoA <-> Coenzyme A + D-Citramalate
   2-isopropylmalate synthase (EC 2.3.3.13): Mycobacterium tuberculosis leuA (P9WQB3)
45. (S)-2-Aceto-2-hydroxybutanoate <-> (R)-3-Hydroxy-3-methyl-2-oxopentanoate
46. NADP+ + Isocitrate <-> H+ + NADPH + Oxalosuccinate
   isocitrate dehydrogenase (NADP+) (EC 1.1.1.42): Escherichia coli icd (P08200); Mycobacterium bovis icd (P65098); Mycobacterium smegmatis; Mycobacterium tuberculosis icd-1 (P9WKL1)
   cofactors: Mg2+
47. NADP+ + Isocitrate <-> H+ + NADPH + CO2 + 2-Oxoglutarate
   isocitrate dehydrogenase (NADP+) (EC 1.1.1.42): Acidithiobacillus thiooxidans; Archaeoglobus fulgidus icd (O29610), icd (P08200); Bacillus subtilis icd (P39126); Bifidobacterium longum; Bos taurus IDH1 (Q9XSG3); Escherichia coli icd (O29610), icd (P08200); Halobacterium volcanii icd (D4GU92); Homo sapiens IDH1 (O75874), IDH2 (P48735); Mycobacterium tuberculosis; Oryctolagus cuniculus IDH1 (G1SI20); Pisum sativum Q6R6M7; Plasmodium falciparum PF3D7_1345700 (Q8I6T2); Rattus norvegicus Idh2 (P56574); Rattus rattus Idh1 (P41562), Idh2 (P56574); Rhodomicrobium vannielii Rvan_1989 (E3I1D3); Saccharomyces cerevisiae IDP1 (P21954), IDP2 (P41939); Streptococcus suis; Streptomyces lividans; Sulfolobus solfataricus; Sus scrofa IDH2 (P33198); Teladorsagia circumcincta; Yarrowia lipolytica YALI0_F04095g (Q6C2Y4); Zea mays
   activators (+): Fab ID7; L-Aspartate; L-Glutamate; L-Glutamine; Magnesium chloride; Mg2+; Mn2+
   inhibitors (-): ATP; Adenosine 2',5'-bisphosphate; Ca2+; Citrate; Fab ID7; Fumarate; L-Glutamine; NAD+; NADH; Oxaloacetate; Reduced glutathione; Succinate; Tricarballylate; cis-Aconitate; trans-Aconitate
   cofactors: Cd2+; Co2+; Mg2+; Mn2+; Zn2+
48. NAD+ + Isocitrate <-> NADH + H+ + CO2 + 2-Oxoglutarate
   isocitrate dehydrogenase (NAD+) (EC 1.1.1.41): Acetobacter peroxydans; Acrididae; Bifidobacterium longum; Bos taurus IDH3B (O77784), IDH3A (P41563), IDH3G (Q58CP0); Brassica napus; Columba sp.; Escherichia coli; Homo sapiens IDH3B (O43837), IDH3A (P50213), IDH3G (P51553); Hydrogenobacter thermophilus; Lucilia sericata; Oncorhynchus mykiss; Phycomyces blakesleeanus; Pisum sativum; Rattus norvegicus Idh3g (P41565), Idh3B (Q68FX0), Idh3a (Q99NA5); Rhodomicrobium vannielii Rvan_1989 (E3I1D3); Solanum tuberosum; Streptococcus suis; Sus scrofa IDH3G (P41566), IDH3A (P56471), IDH3B (P56472); Teladorsagia circumcincta; Xenopus laevis
   isocitrate dehydrogenase (NADP+) (EC 1.1.1.42): Acidithiobacillus thiooxidans; Escherichia coli icd (P08200); Streptomyces lividans; Sulfolobus solfataricus; Thermus thermophilus
   homoisocitrate dehydrogenase (EC 1.1.1.87): Thermus thermophilus
   activators (+): 2',3'-dideoxy-ADP; 2'-O-methyl-ADP; 2-NH2-ADP; 3',5'-Cyclic AMP; 3'-deoxy-ADP; 7-Deazaadenosine 5'-diphosphate; ADP; ADP-alpha-S; ADP-amide; ADP-beta-S; AMP; AMP-PNP; ATP; Ca2+; Citrate; D-ara-ADP; Tricarballylate; dADP
   inhibitors (-): ATP; Adenylyl imidodiphosphate; Formycin 5'-diphosphate; NADH; NADPH; Oxaloacetate; Sulfate; alpha-ADP
   cofactors: Cd2+; Mg2+; Mn2+; Na+
49. Isocitrate <-> H2O + cis-Aconitate
   aconitate hydratase (EC 4.2.1.3): Bacillus cereus; Escherichia coli acnA (P25516), acnB (P36683); Mycobacterium bovis; Mycobacterium smegmatis acnA (A0QX20); Mycobacterium tuberculosis; Trypanosoma brucei brucei ACO (Q9NJQ8)
   cofactors: [4Fe-4S] cluster
50. Oxaloglutarate <-> CO2 + 2-Oxoadipate
51. D-Citramalate <-> H2O + 2-Methylmaleate
   (R)-2-methylmalate dehydratase (EC 4.2.1.35): Methanocaldococcus jannaschii leuC (P81291), leuD (Q58673)
52. Oxalosuccinate <-> CO2 + 2-Oxoglutarate
   isocitrate dehydrogenase (NADP+) (EC 1.1.1.42): Escherichia coli icd (P08200)
53. H2O + 2-Methylmaleate <-> D-erythro-3-Methylmalate